Oxo-octadecadienoates

SwissLipids class SLM:000508852.
Parent class: Octadecanoid derivatives
Formula: CO2R
SMILES: *C([O-])=O
ChEBI: CHEBI:133556
Lipid structures in the class: 2